Curated chemical-gene interactions, Comparative Toxicogenomics Database
Organism: Caenorhabditis elegans

The compound results in increased expression of mRNA:
- ced-1, ced-3, ced-4, ced-6, cep-1, clk-2, egl-1, hus-1, mrt-2 (PMID 37119572)
- age-1, akt-1, akt-2, daf-2, daf-28, hsp-6, ins-6, ins-7 (PMID 37938123)
- fasn-1, fat-5, fat-6, fat-7, mdt-15, pod-2, sbp-1 (PMID 37307863)
- clp-1, crt-1, deg-3, itr-1, tra-3, unc-68 (PMID 36913653)
- ctl-2, sod-2, sod-3, sod-4 (PMID 36464050)

The compound results in decreased expression of mRNA:
- acs-1, acs-2, ech-2, ech-3 (PMID 37307863)
- daf-7, dbl-1, glb-10, jnk-1 (PMID 36913653)
- bas-1, cat-1, cat-2 (PMID 37777057)
- acs-22 (PMID 36464050)
- ced-9 (PMID 37119572)
- daf-16 (PMID 37938123)

The compound affects the expression of mRNA:
- ast-1 (PMID 37777057)

The compound results in increased expression of protein:
- hus-1 (PMID 37119572)

Interactions in context:
- ACS-22 mRNA results in decreased susceptibility to the compound (PMID 36464050)
- DAF-28 mRNA results in increased susceptibility to the compound (PMID 37938123)
- DAF-7 affects the susceptibility to the compound (PMID 36913653)
- DBL-1 affects the susceptibility to the compound (PMID 36913653)
- GLB-10 affects the susceptibility to the compound (PMID 36913653)
- INS-6 mRNA results in increased susceptibility to the compound (PMID 37938123)
- INS-7 mRNA results in increased susceptibility to the compound (PMID 37938123)
- JNK-1 affects the susceptibility to the compound (PMID 36913653)
- MDT-15 mRNA results in increased susceptibility to the compound (PMID 37307863)
- SBP-1 mRNA results in increased susceptibility to the compound (PMID 37307863)

Effects on cell and tissue processes:
- the compound results in decreased dendrite development, in Dopaminergic Neurons (PMID 37777057)
- the compound results in decreased hatching, in Zygote (PMID 37119572)
- the compound results in decreased intestinal epithelial structure maintenance, in Intestines (PMID 36464050)
- the compound results in increased lipid droplet formation, in Embryo, Nonmammalian (PMID 37307863)
- the compound results in decreased locomotion involved in locomotory behavior (PMID 36913653)
- [[the compound affects regulation of dopamine metabolic process] which results in decreased abundance of Dopamine] which results in decreased locomotory behavior, in Body Regions (PMID 37777057)
- the compound results in increased negative regulation of brood size (PMID 37119572)
- the compound results in increased negative regulation of fertilization, in Uterus (PMID 37119572)
- the compound results in increased negative regulation of gonad development, in Gonads (PMID 37119572)
- the compound results in increased negative regulation of locomotion involved in locomotory behavior, in Nervous System (PMID 37938123)
- the compound results in increased neuron death, in Dopaminergic Neurons (PMID 37777057)
- CED-1 protein promotes the reaction [the compound results in increased positive regulation of apoptotic process], in Gonads (PMID 37119572)
- CLK-2 protein promotes the reaction [the compound results in increased positive regulation of apoptotic process], in Gonads (PMID 37119572)
- HUS-1 protein promotes the reaction [the compound results in increased positive regulation of apoptotic process], in Gonads (PMID 37119572)
- MRT-2 protein promotes the reaction [the compound results in increased positive regulation of apoptotic process], in Gonads (PMID 37119572)
- the compound results in increased positive regulation of apoptotic process, in Gonads (PMID 37119572)
- the compound results in increased positive regulation of fatty acid biosynthetic process, in Embryo, Nonmammalian (PMID 37307863)
- the compound results in increased positive regulation of neuron death, in Motor Neurons (PMID 36913653)
- the compound results in increased positive regulation of reactive oxygen species biosynthetic process, in Embryo, Nonmammalian (PMID 37307863)
- the compound results in increased positive regulation of reactive oxygen species biosynthetic process, in Intestines (PMID 36464050)
- the compound results in increased positive regulation of sequestering of triglyceride, in Embryo, Nonmammalian (PMID 37307863)
- the compound results in decreased psychomotor behavior, in Embryo, Nonmammalian (PMID 37307863)
- [the compound affects regulation of dopamine metabolic process] which results in decreased abundance of Dopamine, in Body Regions (PMID 37777057)

Compound: N-(1,3-dimethylbutyl)-N'-phenyl-p-phenylenediamine quinone (MeSH C000729973)
